Organism: Homo sapiens
Source: miRTarBase
Content: experimentally tested microRNA to target interactions; genes are those of the organism named

Weak evidence from HITS-CLIP, PMID 19536157 (4):
- GOLGA2 (golgin A2)
- PPP1R3F (protein phosphatase 1 regulatory subunit 3F)
- TOGARAM2 (TOG array regulator of axonemal microtubules 2)
- ZMAT1 (zinc finger matrin-type 1)

Weak evidence from HITS-CLIP, PMID 21572407 (3):
APOL4, CRIPT, PCNX2

Weak evidence from HITS-CLIP, PMID 23313552 (10):
- RBMXL1 (RBMX like 1)
- PTDSS2 (phosphatidylserine synthase 2)
- PACRGL (parkin coregulated like)
- RPF2 (ribosome production factor 2 homolog)
- SPRING1 (SREBF pathway regulator in golgi 1)
- HERPUD2 (HERPUD family member 2)
- CD300LG (CD300 molecule like family member g)
- LEPROT (leptin receptor overlapping transcript)
- AQP3 (aquaporin 3 (Gill blood group))
- THAP6 (THAP domain containing 6)

Weak evidence from HITS-CLIP, PMID 23824327 (15):
- ARL4C (ARF like GTPase 4C)
- ATAT1 (alpha tubulin acetyltransferase 1)
- ATXN3 (ataxin 3)
- BMPR1A (bone morphogenetic protein receptor type 1A)
- DHODH (dihydroorotate dehydrogenase (quinone))
- ERP44 (endoplasmic reticulum protein 44)
- FZD8 (frizzled class receptor 8)
- KCNE4 (potassium voltage-gated channel subfamily E regulatory subunit 4)
- NT5DC1 (5'-nucleotidase domain containing 1)
- RPAP2 (RNA polymerase II associated protein 2)
- SH3KBP1 (SH3 domain containing kinase binding protein 1)
- SLC35B3 (solute carrier family 35 member B3)
- SOWAHA (sosondowah ankyrin repeat domain family member A)
- TM4SF5 (transmembrane 4 L six family member 5)
- ZNF429 (zinc finger protein 429)

Weak evidence from HITS-CLIP, PMID 27418678 (2):
FGF23 SON

Weak evidence from HITS-CLIP, PMID 28735896 (2):
PFKFB3, STON2

Weak evidence from PAR-CLIP, HITS-CLIP, PMID 21572407 (1):
ACSL4

Weak evidence from PAR-CLIP, PMID 20371350 (34):
AKAP17A, ASB1, ATRAID, BICD2, BMI1, CAMLG, CCDC6, CDCA8, CEBPB, CLIP4, COMMD3-BMI1, DCK, DESI1, DGAT2, GPR137B, HMGB2, IGFBP5, ITGB1, LSM12, MYLIP, NFATC3, NHS, NUS1, PPP2R2A, RAMAC,
RBM12B, RGS5, SESN3, SHH, SMG1, YY1, ZBTB7A, ZNF714, ZWINT

Weak evidence from PAR-CLIP, PMID 21572407 (37):
- RLIM (ring finger protein, LIM domain interacting)
- DHX33 (DEAH-box helicase 33)
- KATNAL1 (katanin catalytic subunit A1 like 1)
- BCLAF1 (BCL2 associated transcription factor 1)
- SLC25A36 (solute carrier family 25 member 36)
- CSDE1 (cold shock domain containing E1)
- GNPTAB (N-acetylglucosamine-1-phosphate transferase subunits alpha and beta)
- OCLN (occludin)
- NDRG1 (N-myc downstream regulated 1)
- ZNF107 (zinc finger protein 107)
- EPHA4 (EPH receptor A4)
- PPP6R3 (protein phosphatase 6 regulatory subunit 3)
- EFCAB14 (EF-hand calcium binding domain 14)
- YTHDC1 (YTH N6-methyladenosine RNA binding protein C1)
- PTBP1 (polypyrimidine tract binding protein 1)
- DUSP3 (dual specificity phosphatase 3)
- ARHGAP12 (Rho GTPase activating protein 12)
- HOXB3 (homeobox B3)
- MCC (MCC regulator of Wnt signaling pathway)
- ADAMTS9 (ADAM metallopeptidase with thrombospondin type 1 motif 9)
- NETO2 (neuropilin and tolloid like 2)
- SIX4 (SIX homeobox 4)
- MED21 (mediator complex subunit 21)
- EGLN1 (egl-9 family hypoxia inducible factor 1)
- SIPA1L2 (signal induced proliferation associated 1 like 2)
- ZCCHC2 (zinc finger CCHC-type containing 2)
- C19orf47 (chromosome 19 open reading frame 47)
- BRIX1 (biogenesis of ribosomes BRX1)
- TSC22D2 (TSC22 domain family member 2)
- STK11IP (serine/threonine kinase 11 interacting protein)
- TPRG1L (tumor protein p63 regulated 1 like)
- DR1 (down-regulator of transcription 1)
- TRIAP1 (TP53 regulated inhibitor of apoptosis 1)
- SMOC1 (SPARC related modular calcium binding 1)
- PGK1 (phosphoglycerate kinase 1)
- RAB5C (RAB5C, member RAS oncogene family)
- IFNGR1 (interferon gamma receptor 1)

Weak evidence from PAR-CLIP, PMID 22012620 (34):
- TMEM131L (transmembrane 131 like)
- UNK (unk zinc finger)
- BTBD9 (BTB domain containing 9)
- AVL9 (AVL9 cell migration associated)
- PANX1 (pannexin 1)
- YWHAE (tyrosine 3-monooxygenase/tryptophan 5-monooxygenase activation protein epsilon)
- RBM4B (RNA binding motif protein 4B)
- MCMBP (minichromosome maintenance complex binding protein)
- CLOCK (clock circadian regulator)
- HMBOX1 (homeobox containing 1)
- BTG1 (BTG anti-proliferation factor 1)
- SALL3 (spalt like transcription factor 3)
- FCHO2 (FCH and mu domain containing endocytic adaptor 2)
- ELL2 (elongation factor for RNA polymerase II 2)
- SLC7A11 (solute carrier family 7 member 11)
- LIMA1 (LIM domain and actin binding 1)
- DPYSL2 (dihydropyrimidinase like 2)
- KMT2B (lysine methyltransferase 2B)
- GPR176 (G protein-coupled receptor 176)
- KLF3 (KLF transcription factor 3)
- TMEM196 (transmembrane protein 196)
- PTBP2 (polypyrimidine tract binding protein 2)
- ADAT2 (adenosine deaminase tRNA specific 2)
- ZMYM1 (zinc finger MYM-type containing 1)
- PRKAR1A (protein kinase cAMP-dependent type I regulatory subunit alpha)
- CCNB1 (cyclin B1)
- TPK1 (thiamin pyrophosphokinase 1)
- AGO2 (argonaute RISC catalytic component 2)
- JMJD1C (jumonji domain containing 1C)
- TIMM17A (translocase of inner mitochondrial membrane 17A)
- PYGO1 (pygopus family PHD finger 1)
- MAP4K5 (mitogen-activated protein kinase kinase kinase kinase 5)
- TNRC6A (trinucleotide repeat containing adaptor 6A)
- STC2 (stanniocalcin 2)

Weak evidence from PAR-CLIP, PMID 22100165 (20):
CADM2, ITGA2, GLIS3, ZNF623, SLCO5A1, DLC1, FAM120AOS, VPS50, PFKFB2, CEP170, NDST4, GMFB, ST8SIA5, SRSF11, SSU72, TM6SF1, SYNJ2BP, ANKRD26, ATAD2, A1CF

Weak evidence from PAR-CLIP, PMID 22291592 (1):
- GPM6A (glycoprotein M6A)

Weak evidence from PAR-CLIP, PMID 23446348 (37):
PEX5L, RRAGD, FNBP1L, SENP3, MORF4L1, BNIP2, ZNF12, PCLAF, CRIM1, RBM20, SGMS2, E2F7, NUFIP2, SMAD4, H2BC7, KBTBD8, NIBAN1, ZNF850, RAB9A, NR2F6, ZNF180, SINHCAF, CDCA4, LAPTM4B, PHTF2,
QKI, ZC3H12C, DONSON, E2F3, CEP104, PKNOX1, NABP1, ITM2C, RAN, SOCS5, ID2, GRB10

Weak evidence from PAR-CLIP, PMID 23592263 (50):
- ATP6V0B (ATPase H+ transporting V0 subunit b)
- CITED2 (Cbp/p300 interacting transactivator with ED-rich tail 2)
- RAB22A (RAB22A, member RAS oncogene family)
- MAP3K2 (mitogen-activated protein kinase kinase kinase 2)
- RRAS2 (RAS related 2)
- MYO1D (myosin ID)
- ARHGAP1 (Rho GTPase activating protein 1)
- KPNA2 (karyopherin subunit alpha 2)
- WAC (WW domain containing adaptor with coiled-coil)
- PRR14L (proline rich 14 like)
- SGMS1 (sphingomyelin synthase 1)
- SHOC2 (SHOC2 leucine rich repeat scaffold protein)
- SOX4 (SRY-box transcription factor 4)
- ZNF652 (zinc finger protein 652)
- ARID4B (AT-rich interaction domain 4B)
- KDM5B (lysine demethylase 5B)
- PGM2L1 (phosphoglucomutase 2 like 1)
- PRICKLE4 (prickle planar cell polarity protein 4)
- MORF4L2 (mortality factor 4 like 2)
- SPRED1 (sprouty related EVH1 domain containing 1)
- EFNA2 (ephrin A2)
- PPP1R15B (protein phosphatase 1 regulatory subunit 15B)
- NAA50 (N-alpha-acetyltransferase 50, NatE catalytic subunit)
- KLHL28 (kelch like family member 28)
- PDRG1 (p53 and DNA damage regulated 1)
- GNS (glucosamine (N-acetyl)-6-sulfatase)
- YWHAZ (tyrosine 3-monooxygenase/tryptophan 5-monooxygenase activation protein zeta)
- CCDC86 (coiled-coil domain containing 86)
- LASP1 (LIM and SH3 protein 1)
- CSNK1A1 (casein kinase 1 alpha 1)
- SNAPIN (SNAP associated protein)
- NCOA3 (nuclear receptor coactivator 3)
- STMN1 (stathmin 1)
- L2HGDH (L-2-hydroxyglutarate dehydrogenase)
- POU2F1 (POU class 2 homeobox 1)
- GID4 (GID complex subunit 4 homolog)
- LCOR (ligand dependent nuclear receptor corepressor)
- REL (REL proto-oncogene, NF-kB subunit)
- MRI1 (methylthioribose-1-phosphate isomerase 1)
- RHOB (ras homolog family member B)
- UGCG (UDP-glucose ceramide glucosyltransferase)
- CD55 (CD55 molecule (Cromer blood group))
- CNOT4 (CCR4-NOT transcription complex subunit 4)
- SPAM1 (sperm adhesion molecule 1)
- S100A11 (S100 calcium binding protein A11)
- BBX (BBX high mobility group box domain containing)
- PITPNA (phosphatidylinositol transfer protein alpha)
- ARPC5 (actin related protein 2/3 complex subunit 5)
- TSC22D3 (TSC22 domain family member 3)
- ANKRD50 (ankyrin repeat domain 50)

Weak evidence from PAR-CLIP, PMID 23708386 (1):
- ZNF99 (zinc finger protein 99)

Weak evidence from PAR-CLIP, PMID 24398324 (10):
DNAJB9, SLC12A5, C3orf38, SKIL, ZBTB4, EEF2, SUCO, IGF1R, SECISBP2L, TRIM37

Weak evidence from PAR-CLIP, PMID 26701625 (5):
EREG, KLF13, PIP4K2C, PPP1R18, PRRC2B

Weak evidence from PAR-CLIP, PMID 27292025 (3):
- NDNF (neuron derived neurotrophic factor)
- EVC (EvC ciliary complex subunit 1)
- HCCS (holocytochrome c synthase)

microRNA: hsa-miR-548t-5p
